Reaction: a (4E,8E)-4-sphinga-4,8-dienine ceramide + CoA = sphinga-(4E,8E)-dienine + an acyl-CoA
Not balanced or not checked.

The same reaction in each source database:
- MetaCyc: an acyl-CoA + (4E,8E)-sphinga-4,8-dienine => a (4E,8E)-sphinga-4,8-dienine ceramide + coenzyme A + H+

Names: sphingosine N-acyltransferase
EC numbers: 2.3.1.24 (sphingosine N-acyltransferase)
Source identifiers: MetaCyc RXN-20405
MetaNetX MNXR164787
